TRNA-queuosine biosynthesis in Vibrio campbellii (strain ATCC BAA-1116)

Class: tRNA modification

Member: S-adenosylmethionine:tRNA ribosyltransferase-isomerase, gene queA (VIBHAR_01045), UniProt A7MT82, EC 2.4.99.17
  7-aminomethyl-7-carbaguanosine(34) in tRNA + S-adenosyl-L-methionine = epoxyqueuosine(34) in tRNA + adenine + L-methionine + 2 H(+) [RHEA:32155]
  Location: Cytoplasm
  Function: Transfers and isomerizes the ribose moiety from AdoMet to the 7-aminomethyl group of 7-deazaguanine (preQ1-tRNA) to give epoxyqueuosine (oQ-tRNA).
  Evidence for the pathway: by sequence model
Member: NADPH-dependent 7-cyano-7-deazaguanine reductase, gene queF (VIBHAR_01193), UniProt A7MYB6, EC 1.7.1.13
  7-aminomethyl-7-carbaguanine + 2 NADP(+) = 7-cyano-7-carbaguanine + 2 NADPH + 3 H(+) [RHEA:13409]
  Location: Cytoplasm
  Evidence for the pathway: by sequence model
Member: Queuine tRNA-ribosyltransferase, gene tgt (VIBHAR_01046), UniProt A7MT83, EC 2.4.2.29
  7-aminomethyl-7-carbaguanine + guanosine(34) in tRNA = 7-aminomethyl-7-carbaguanosine(34) in tRNA + guanine [RHEA:24104]
  Cofactors: Zn(2+)
  Evidence for the pathway: by sequence model
